Kinetic measurements of one enzymatic reaction
Geobacillus stearothermophilus: tyrosine---tRNA ligase (EC 6.1.1.1), tyrS (P00952). Source: Deletion mutagenesis using an 'M13 splint': the N-terminal structural domain of tyrosyl-tRNA synthetase (B. stearothermophilus) catalyses the formation of tyrosyl adenylate (PMID 6315404).
  - forward direction; cofactor Mg2+; recombinant; pH 7, 37 °C; kcat 8 s^-1, Km(ATP) 0.00135 M, concentration(Mg2+) 0.005 M, kcat/Km(ATP) 5900 mol^-1 s^-1, concentration(Diphosphate) 0.002 M, concentration(L-Tyrosine) 5e-05 M
  - forward direction; cofactor Mg2+; recombinant; pH 7, 37 °C; concentration(Diphosphate) 0.002 M, kcat 6.9 s^-1, concentration(L-Tyrosine) 5e-05 M, Km(ATP) 0.00138 M, concentration(Mg2+) 0.005 M, kcat/Km(ATP) 5000 mol^-1 s^-1
  - forward direction; cofactor Mg2+; recombinant; pH 7, 37 °C; concentration(Diphosphate) 0.002 M, kcat 5.5 s^-1, Km(L-Tyrosine) 1.8e-06 M, concentration(Mg2+) 0.005 M, concentration(ATP) 0.002 M
  - forward direction; cofactor Mg2+; recombinant; pH 7, 37 °C; Km(L-Tyrosine) 2.4e-06 M, kcat 4.6 s^-1, concentration(Diphosphate) 0.002 M, concentration(Mg2+) 0.005 M, concentration(ATP) 0.002 M

Reaction: ATP + L-Tyrosine <-> Diphosphate + Tyrosyl adenylate (SABIO-RK)